Pathway: UMP biosynthesis via de novo pathway
Organism: Arabidopsis thaliana (Mouse-ear cress)

Class: Pyrimidine metabolism

Sub-pathway: (S)-dihydroorotate from bicarbonate
Step 1 of 3: Carbamoyl phosphate synthase small chain, chloroplastic, gene CARA (At3g27740), UniProt Q9LVW7, EC 6.3.5.5
  carbamoyl phosphate + L-glutamate + 2 ADP + phosphate + 2 H(+) => hydrogencarbonate + L-glutamine + 2 ATP + H2O [RHEA:18633] PMID:21265888
  L-glutamine + H2O = L-glutamate + NH4(+) [RHEA:15889]
  Location: Plastid, chloroplast
  Function: Small subunit of the arginine-specific carbamoyl phosphate synthase (CPSase). CPSase catalyzes the formation of carbamoyl phosphate from the ammonia moiety of glutamine, carbonate, and phosphate donated by ATP, the first step of the arginine biosynthetic pathway. The small subunit (glutamine amidotransferase) binds and cleaves glutamine to supply the large subunit with the substrate ammonia.
Step 2 of 3: Aspartate carbamoyltransferase, chloroplastic, gene PYRB (At3g20330), UniProt P49077, EC 2.1.3.2
  carbamoyl phosphate + L-aspartate = N-carbamoyl-L-aspartate + phosphate + H(+) [RHEA:20013]
  Regulation: Feedback inhibited by UMP.
  Location: Plastid, chloroplast
  Function: Catalyzes the condensation of carbamoyl phosphate and aspartate to form carbamoyl aspartate and inorganic phosphate, the committed step in the de novo pyrimidine nucleotide biosynthesis pathway.
  Evidence for the pathway: by similarity
Step 3 of 3: Dihydroorotase, mitochondrial, gene PYR4 (At4g22930), UniProt O04904, EC 3.5.2.3
  (S)-dihydroorotate + H2O = N-carbamoyl-L-aspartate + H(+) [RHEA:24296]
  Cofactors: Zn(2+)
  Location: Mitochondrion

Sub-pathway: orotate from (S)-dihydroorotate (quinone route)
Step 1 of 1: Dihydroorotate dehydrogenase (quinone), mitochondrial, gene PYRD (At5g23300), UniProt P32746, EC 1.3.5.2
  (S)-dihydroorotate + a quinone = orotate + a quinol [RHEA:30187] PMID:12372626
  Cofactors: FMN
  Location: Mitochondrion inner membrane; Single-pass membrane protein

Sub-pathway: UMP from orotate
Step 1 of 2: Uridine 5'-monophosphate synthase, gene PYRE-F (At3g54470), UniProt Q42586, EC 2.4.2.10, 4.1.1.23
  orotidine 5'-phosphate + diphosphate = orotate + 5-phospho-alpha-D-ribose 1-diphosphate [RHEA:10380]
  orotidine 5'-phosphate + H(+) = UMP + CO2 [RHEA:11596]
Step 2 of 2: Uridine 5'-monophosphate synthase, gene PYRE-F (At3g54470), UniProt Q42586, EC 2.4.2.10, 4.1.1.23
  orotidine 5'-phosphate + diphosphate = orotate + 5-phospho-alpha-D-ribose 1-diphosphate [RHEA:10380]
  orotidine 5'-phosphate + H(+) = UMP + CO2 [RHEA:11596]
